Pathway figure: Fasting on patients with chronic kidney disease during Ramadan and practical guidance for healthcare professionals
Paper: Effects of fasting on patients with chronic kidney disease during Ramadan and practical guidance for healthcare professionals. Shafi Malik, et al. Clin Kidney J. 2021 Jun;14(6):1524-1534. PMC7929006, F2

Caption: Decision-making pathway for PD patients wishing to fast.
